MNXR188200: 3-hydroxyacyl-CoA dehydrogenase (3-oxohexanoyl-CoA)

Reaction: NADH + 3-oxohexanoyl-CoA + H(+) = (3S)-hydroxyhexanoyl-CoA + NAD(+)
Mass and charge balanced.
Compounds:
- NADH (MNXM10; chebi:57945), C21H27N7O14P2, charge -2, SMILES NC(=O)C1=CN([C@@H]2O[C@H](COP(=O)([O-])OP(=O)([O-])OC[C@H]3O[C@@H](N4C=NC5=C4N=CN=C5N)[C@H](O)[C@@H]3O)[C@@H](O)[C@H]2O)C=CC1
- 3-oxohexanoyl-CoA (MNXM1104699; chebi:62418), C27H40N7O18P3S, charge -4, SMILES CCCC(=O)CC(=O)SCCNC(=O)CCNC(=O)[C@H](O)C(C)(C)COP(=O)([O-])OP(=O)([O-])OC[C@H]1O[C@@H](N2C=NC3=C2N=CN=C3N)[C@H](O)[C@@H]1OP(=O)([O-])[O-]
- H(+) (MNXM1; mnx:PROTON), H, charge 1, SMILES [H+]
- (3S)-hydroxyhexanoyl-CoA (MNXM1104721; chebi:62075), C27H42N7O18P3S, charge -4, SMILES CCC[C@H](O)CC(=O)SCCNC(=O)CCNC(=O)[C@H](O)C(C)(C)COP(=O)([O-])OP(=O)([O-])OC[C@H]1O[C@@H](N2C=NC3=C2N=CN=C3N)[C@H](O)[C@@H]1OP(=O)([O-])[O-]
- NAD(+) (MNXM8; chebi:57540), C21H26N7O14P2, charge -1, SMILES NC(=O)C1=CC=C[N+]([C@@H]2O[C@H](COP(=O)([O-])OP(=O)([O-])OC[C@H]3O[C@@H](N4C=NC5=C4N=CN=C5N)[C@H](O)[C@@H]3O)[C@@H](O)[C@H]2O)=C1
EC numbers: 1.1.1.211 (long-chain-3-hydroxyacyl-CoA dehydrogenase); 1.1.1.35 (3-hydroxyacyl-CoA dehydrogenase)

The same reaction in each source database:
- BiGG HACD2 (3-hydroxyacyl-CoA dehydrogenase (3-oxohexanoyl-CoA)): (S)-3-Hydroxyhexanoyl-CoA + Nicotinamide adenine dinucleotide = 3-Oxohexanoyl-CoA + H+ + Nicotinamide adenine dinucleotide - reduced
- BiGG HACD2_1 ((S)-hydroxyhexanoyl-CoA:NAD oxidoreductase): H+ + Nicotinamide adenine dinucleotide - reduced + 3-Oxohexanoyl-CoA = Nicotinamide adenine dinucleotide + (S)-3-Hydroxyhexanoyl-CoA
- BiGG HACD2i (3-hydroxyacyl-CoA dehydrogenase (3-oxohexanoyl-CoA)): 3-Oxohexanoyl-CoA + H+ + Nicotinamide adenine dinucleotide - reduced = (S)-3-Hydroxyhexanoyl-CoA + Nicotinamide adenine dinucleotide
- BiGG HACD2m (3-hydroxyacyl-CoA dehydrogenase (C6:0)): Nicotinamide adenine dinucleotide + (S)-3-Hydroxyhexanoyl-CoA = H+ + Nicotinamide adenine dinucleotide - reduced + 3-Oxohexanoyl-CoA
- BiGG HMR_3100 (3-Hydroxyacyl Coenzyme A Dehydrogenase): H+ + Nicotinamide adenine dinucleotide - reduced + 3-Oxo-Hexanoyl Coenzyme A = Nicotinamide adenine dinucleotide + 3S-Hydroxy-Hexanoyl Coenzyme A
- BiGG r0733 ((S)-Hydroxyhexanoyl Coenzyme A:NAD+ Oxidoreductase): H+ + Nicotinamide adenine dinucleotide - reduced + 3-Oxo-Hexanoyl Coenzyme A = Nicotinamide adenine dinucleotide + 3S-Hydroxy-Hexanoyl Coenzyme A
- KEGG R04748 ((S)-hydroxyhexanoyl-CoA:NAD+ oxidoreductase): (S)-Hydroxyhexanoyl-CoA + NAD+ <=> 3-Oxohexanoyl-CoA + NADH + H+
- MetaCyc RXN-12570: (S)-3-hydroxyhexanoyl-CoA + NAD+ <=> 3-oxohexanoyl-CoA + NADH + H+
- Rhea 31143: (3S)-hydroxyhexanoyl-CoA + NAD(+) = 3-oxohexanoyl-CoA + NADH + H(+)
- SABIO-RK 4404: NAD+ + (S)-3-Hydroxyhexanoyl-CoA = NADH + H+ + 3-Oxohexanoyl-CoA
- ModelSEED rxn03249 ((S)-hydroxyhexanoyl-CoA:NAD+ oxidoreductase; (S)-Hydroxyhexanoyl-CoA:NAD+ oxidoreductase; 3-hydroxyacyl-CoA dehydrogenase; 3-hydroxyacyl-CoA dehydrogenase (3-oxohexanoyl-CoA); 3-hydroxyacyl-CoA dehydrogenase (C6:0); 3-hydroxyhexanoyl-CoA dehydrogenase; R04748; hydroxyacyl-coa dehydrogenase (c6:0)): NAD + (S)-Hydroxyhexanoyl-CoA = NADH + H+ + 3-Oxohexanoyl-CoA
- ModelSEED rxn20481 (3-hydroxyacyl-CoA dehydrogenase; (S)-Hydroxyhexanoyl-CoA:NAD+ oxidoreductase; (S)-hydroxyhexanoyl-CoA:NAD+ oxidoreductase; 3-hydroxyacyl-CoA dehydrogenase (3-oxohexanoyl-CoA); 3-hydroxyacyl-CoA dehydrogenase (C6:0); 3-hydroxyhexanoyl-CoA dehydrogenase; R_R04748_x; hydroxyacyl-coa dehydrogenase (c6:0)): NAD + (S)-Hydroxyhexanoyl-CoA = NADH + H+ + 3-Oxohexanoyl-CoA
- ModelSEED rxn34734 (3-hydroxyacyl-CoA dehydrogenase (C6:0); (S)-Hydroxyhexanoyl-CoA:NAD+ oxidoreductase; (S)-hydroxyhexanoyl-CoA:NAD+ oxidoreductase; 3-hydroxyacyl-CoA dehydrogenase; 3-hydroxyacyl-CoA dehydrogenase (3-oxohexanoyl-CoA); 3-hydroxyhexanoyl-CoA dehydrogenase; R_HACD2m; hydroxyacyl-coa dehydrogenase (c6:0)): NADH + H+ + 3-Oxohexanoyl-CoA = NAD + (S)-Hydroxyhexanoyl-CoA
- VMH HACD2: h + Nicotinamide adenine dinucleotide - reduced + 3-Oxohexanoyl-CoA => Nicotinamide adenine dinucleotide + (S)-3-Hydroxyhexanoyl-CoA
- VMH HMR_3100: Nicotinamide adenine dinucleotide + (S)-Hydroxyhexanoyl-CoA => h + Nicotinamide adenine dinucleotide - reduced + 3-Oxohexanoyl-CoA
- VMH r0733: Nicotinamide adenine dinucleotide + (S)-Hydroxyhexanoyl-CoA => h + Nicotinamide adenine dinucleotide - reduced + 3-Oxohexanoyl-CoA
